D-Glutamate (cpd00186) in ModelSEED biochemistry

formula C5H8NO4, charge -1, mass 146.0; SMILES [NH3+][C@H](CCC(=O)[O-])C(=O)[O-]; InChIKey WHUUTDBJXJRKMK-GSVOUGTGSA-M

Synonyms: (2R)-2-ammoniopentanedioate; D-2-Aminoglutaric acid; D-Glutamic acid; D-Glutaminic acid; D-glt; D-glu; D-glutamate(1-); D-glutamic acid

KEGG C00217; MetaCyc D-GLT; ChEBI 29986; BiGG glu__D

Formed in:
- L-Glutamate <=> D-Glutamate (rxn00193, EC 5.1.1.3)
- 2-Oxoglutarate + D-Alanine <=> Pyruvate + D-Glutamate (rxn00849, EC 2.6.1.21)
- H2O + D-Glutamine => NH3 + D-Glutamate (rxn01153, EC 3.5.1.2, 3.5.1.35)
- 2-Oxoglutarate + Pyridoxamine phosphate <=> Pyridoxal phosphate + D-Glutamate (rxn01154, EC 2.6.1.54)
- H2O + H+ + N-Acyl-D-glutamate <=> Carboxylic acid + D-Glutamate (rxn01155, EC 3.5.1.82)
- 2-Oxoglutarate + D-Phenylalanine <=> Phenylpyruvate + D-Glutamate (rxn01156, EC 2.6.1.21)
- 2-Oxoglutarate + Cephalosporin C <=> D-Glutamate + 7-(5-Carboxyl-5-oxopentanyl)aminocephalosporinate (rxn02197, EC 2.6.1.74)
- 2-Oxoglutarate + PM <=> D-Glutamate + Pyridoxal (rxn04071, EC 2.6.1.54)
- H+ [outside] + D-Glutamate [outside] <=> H+ [inside] + D-Glutamate [inside] (rxn05672)
- 2-Oxoglutarate + D-Lysine <=> D-Glutamate + 2-Oxo-6-aminocaproate (rxn12743)
- 2-Oxoglutarate + L-Cysteine <=> D-Glutamate + Mercaptopyruvate (rxn15091, EC 2.6.1.1)
- H2O + H+ + N-Acyl-D-glutamate <=> D-Glutamate + Carboxylates (rxn18172, EC 3.5.1.82)
- D-Glutamate [outside] + Na+ [outside] <=> D-Glutamate [inside] + Na+ [inside] (rxn30484)
- H2O + H+ + an N-acyl-D-glutamate <=> D-Glutamate + a carboxylate (rxn48789)
Consumed in:
- H2O + O2 + D-Glutamate => NH3 + 2-Oxoglutarate + H2O2 (rxn00210, EC 1.4.3.15, 1.4.3.7)
- D-Glutamate <=> H2O + 5-Oxo-D-proline (rxn01157, EC 4.2.1.48)
- ATP + D-Glutamate + UDP-N-acetylmuramoyl-L-alanine <=> ADP + Phosphate + H+ + UDP-N-acetylmuramoyl-L-alanyl-D-glutamate (rxn02008, EC 6.3.2.9)
- D-Glutamate + Peptide <=> D-Glutamyl-peptide (rxn06019)
- ATP + D-Glutamate + UDP-N-glycolylmuramoyl-L-alanine <=> ADP + Phosphate + H+ + UDP-N-glycolylmuramoyl-L-alanyl-D-glutamate (rxn10773)
- ATP + D-Glutamate + UDP-N-acetylmuramoyl-L-alanine => H2O + ADP + Phosphate + UDP-N-acetylmuramoyl-L-alanyl-D-glutamate (rxn11252)
- NH3 + D-Glutamate => 2 H2O + H+ + 4-Amino-4-cyanobutanoic acid (rxn15274, EC 3.5.5.1)
- D-Glutamate + D-Glutamine <=> NH3 + gamma-glutamyl-D-glutamate (rxn19370, EC 2.3.2.1)
- ATP + H+ + D-Glutamate <=> PPi + (D-glutamyl)adenylate (rxn57035)
- ATP + D-Glutamate + a holo-[D-glutamyl-carrier protein] <=> PPi + AMP + a D-glutamyl-[D-glutamyl-carrier protein] (rxn58290)